Relations of Homo sapiens S-methyl-5-thio-alpha-D-ribose 1-phosphate(2-) in Recon X, through Pathway Commons
The pairs below are inferred automatically from reactions and complexes. Any citations are for those, not for the pair itself.

S-methyl-5-thio-alpha-D-ribose 1-phosphate(2-) is produced from 5'-S-methyl-5'-thioadenosine [PMID 2543672, 3091600, 6785752, 16000004, 22464254]; S-methyl-5-thio-D-ribulose 1-phosphate(2-) [PMID 2543672, 19620624]; hydrogenphosphate [PMID 2543672, 3091600, 6785752, 16000004, 22464254].
S-methyl-5-thio-alpha-D-ribose 1-phosphate(2-) is used to produce S-methyl-5-thio-D-ribulose 1-phosphate(2-) [PMID 2543672, 19620624].